Pathway figure: RHO-1 acts via three distinct pathways to increase synaptic strength at the C
Paper: Rho is a presynaptic activator of neurotransmitter release at pre-existing synapses in C. elegans. Rachel McMullan, et al. Genes Dev. 2006 Jan 1;20(1):65-76. PMC1356101, F7
Automatic matches of the figure's words to Caenorhabditis elegans gene names (unchecked): egl-30, egl-8, dgk-1, unc-64, rho-1

Caption: RHO-1 acts via three distinct pathways to increase synaptic strength at the C. elegans neuromuscular junction. We propose an addition to the competing G-protein pathway model in C. elegans motor neurons (; ; ). To this pathway we added RHO-1 as a negative regulator of DGK-1. Activation of RHO-1 causes a loss of DGK-1 activity, leading to a stabilization of diacylglycerol (DAG) levels at sites of release. Presynaptic DAG recruits UNC-13 to release sites, and the accumulation of UNC-13 at release sites correlates with increases in ACh release. We further propose that RHO-1 acts by a second presynaptic pathway that is independent of DGK-1 inhibition and of DAG-binding to UNC-13. Finally, our data suggest that RHO-1 expression at a site other than the motor neuron potentiates the response of the muscle to ACh.
